Reaction: H2O + [2-(3-Indolyl)-1(S)-(methylcarbamoyl)ethyl]phosphoramidic acid 5'-adenosyl ester <-> AMP + L-Tryptophan methylamide (SABIO-RK)
MetaNetX Reaction: MNXR131386

Escherichia coli: Hydrolases (EC 3), hinT (P0ACE7). Source: Phosphoramidate pronucleotides: a comparison of the phosphoramidase substrate specificity of human and Escherichia coli histidine triad nucleotide binding proteins (PMID 17217311).
  - [2-(3-Indolyl)-1(S)-(methylcarbamoyl)ethyl]phosphoramidic acid 5'-adenosyl ester + H2O => L-Tryptophan methylamide + AMP; rate law Michaelis-Menten; recombinant; pH 7.2, 25 °C; kcat/Km([2-(3-Indolyl)-1(S)-(methylcarbamoyl)ethyl]phosphoramidic acid 5'-adenosyl ester) 8000 ± 2000 M^-1 s^-1, Km([2-(3-Indolyl)-1(S)-(methylcarbamoyl)ethyl]phosphoramidic acid 5'-adenosyl ester) 6.3e-05 ± 8e-06 M, kcat 0.52 ± 0.06 s^-1, concentration([2-(3-Indolyl)-1(S)-(methylcarbamoyl)ethyl]phosphoramidic acid 5'-adenosyl ester) 4e-06 to 5e-05 M
Homo sapiens: Hydrolases (EC 3), HINT1 (P49773). Source: Phosphoramidate pronucleotides: a comparison of the phosphoramidase substrate specificity of human and Escherichia coli histidine triad nucleotide binding proteins (PMID 17217311).
  - H2O + [2-(3-Indolyl)-1(S)-(methylcarbamoyl)ethyl]phosphoramidic acid 5'-adenosyl ester => L-Tryptophan methylamide + AMP; tissue CEM cell; rate law Michaelis-Menten; recombinant; pH 7.2, 25 °C; kcat/Km([2-(3-Indolyl)-1(S)-(methylcarbamoyl)ethyl]phosphoramidic acid 5'-adenosyl ester) 500 ± 200 M^-1 s^-1, kcat 0.02 ± 0.003 s^-1, concentration([2-(3-Indolyl)-1(S)-(methylcarbamoyl)ethyl]phosphoramidic acid 5'-adenosyl ester) 4e-06 to 5e-05 M, Km([2-(3-Indolyl)-1(S)-(methylcarbamoyl)ethyl]phosphoramidic acid 5'-adenosyl ester) 4.4e-05 ± 1.1e-05 M